Organism: Homo sapiens

Steps in order:

(1) Phosphorylation
Reaction: MKK -> MKK_p {phosphorylated}
Location: cytosol
Enzyme or catalyst: TAK1_p_act {phosphorylated}
Where:
  MKK: any of MAP2K5, MAP2K4, MAP2K7, MAP2K1, MAP2K6, MAP2K3, MAP2K2
  MKK_p: any of MAP2K5, MAP2K4, MAP2K7, MAP2K1, MAP2K6, MAP2K3, MAP2K2
  TAK1_p_act: family of Homo sapiens MAP3K7; Caenorhabditis elegans mom-4
Evidence (PubMed): 12217523, 12620219, 14665666
Followed by: step 2

(2) Phosphorylation
Reaction: p38 -> p38_p {phosphorylated}
Location: cytosol
Enzyme or catalyst: MKK_p {phosphorylated}
Where:
  p38: any of MAPK14, MAPK13, MAPK12, MAPK11
  p38_p: any of MAPK14, MAPK13, MAPK12, MAPK11
Evidence (PubMed): 12217523, 12620219, 14665666
Followed by: step 3

(3) Translocation
Reaction: p38_p {phosphorylated} [cytosol] -> p38_p {phosphorylated} [nucleus]
Regulated by: nuclear pore complex [nuclear membrane]
Evidence (PubMed): 12620219, 14665666
Followed by: step 4

(4) Phosphorylation
Reaction: ATF-2 -> ATF-2_p {phosphorylated at 71, phosphorylated at 69}
Location: nucleus
Enzyme or catalyst: p38_p {phosphorylated}
Where:
  ATF-2: any of ATF2
  ATF-2_p: any of ATF2
Evidence (PubMed): 11274345, 14665666

Members (13): ATF2, MAP2K1, MAP2K2, MAP2K3, MAP2K4, MAP2K5, MAP2K6, MAP2K7, MAP3K7, MAPK11, MAPK12, MAPK13, MAPK14
Caenorhabditis elegans genes: mom-4

Pathway: p38 cascade ( Toll-like receptor signaling pathway (p38 cascade) )
INOH (Pathway Commons 12) MI0015453

Evidence (PubMed): 12620219, 14665666